MNXR179266: 1.1.1.170-RXN-(NAD)

Reaction: NADH (MNXM10) + CO2 (MNXM13) + 4alpha-methyl-5alpha-cholest-7-en-3-one (MNXM728676) = BETA-HYDROXY-4BETA-METHYL-5ALPHA-CHOLEST (MNXM491975) + NAD(+) (MNXM8)
Not balanced or not checked.
EC numbers: 1.1.1.170 (3beta-hydroxysteroid-4alpha-carboxylate 3-dehydrogenase (decarboxylating))

The same reaction in each source database:
- ModelSEED rxn30555 (1.1.1.170-RXN-(NAD); reac_1): NAD + BETA-HYDROXY-4BETA-METHYL-5ALPHA-CHOLEST = NADH + CO2 + 4alpha-Methyl-5alpha-cholest-7-en-3-one
